5-fluorowillardiine
Rattus norvegicus, Comparative Toxicogenomics Database, MeSH C095178

Effects on cell and tissue processes:
- 5-fluorowillardiine results in increased evoked excitatory postsynaptic potential, in CA1 Region, Hippocampal, Pyramidal Cells (PMID 34536444)
- 5-fluorowillardiine results in increased negative regulation of neuronal action potential, in Embryo, Mammalian, Hippocampus, Neurons, Cells, Cultured (PMID 34536444)
- 5-fluorowillardiine results in decreased trans-synaptic signaling, in Embryo, Mammalian, Hippocampus, Neurons, Cells, Cultured (PMID 34536444)
